Regulon: CTA8 regulon (part 3 of 4)
Species: Candida albicans SC5314
Database: YEASTRACT+
Systematic name: C1_09170W_A
Product: stress-responsive transcription factor
Targets: 4865 genes: 1544 with DNA binding evidence, 4499 with expression evidence, 1178 with both
Sign: positive means that the factor raises the gene's expression

C1_11950W_A, C1_12000C_A, C1_12040W_A, C1_12060C_A, C1_12140W_A, C1_12180C_A, C1_12280C_A, C1_12330W_A, C1_12350W_A, C1_12440W_A, C1_12470W_A, C1_12570C_A, C1_12670C_A, C1_12680W_A, C1_12700W_A, C1_12720C_A, C1_12750C_A, C1_12820C_A, C1_12910W_A, C1_12930C_A, C1_12940C_A, C1_12950W_A, C1_12980W_A, C1_12990W_A, C1_13000W_A,
C1_13010W_A, C1_13040C_A, C1_13100W_A, C1_13130C_A, C1_13180W_A, C1_13370W_A, C1_13430C_A, C1_13500C_A, C1_13720W_A, C1_13820C_A, ZMS1, ATG12, C1_14030W_A, C1_14080W_A, C1_14170W_A, AEP3, CIS301, C2_00410C_A, C2_00560W_A, C2_00620C_A, C2_00750W_A, C2_00820W_A, C2_00860C_A, C2_00890W_A, C2_01050W_A,
C2_01060C_A, C2_01240C_A, C2_01460C_A, C2_01510C_A, C2_01630W_A, C2_01740C_A, C2_01860C_A, C2_01870C_A, C2_02080W_A, C2_02110C_A, C2_02120W_A, C2_02150C_A, ZRC1, C2_02220C_A, C2_02230C_A, C2_02270C_A, C2_02540W_A, C2_02550C_A, C2_02630W_A, BNA32, C2_02650C_A, C2_02710C_A, C2_02750C_A, C2_02790C_A, ERI1,
C2_02910W_A, BNA31, C2_03000C_A, C2_03360W_A, C2_03420C_A, C2_03500W_A, C2_03560C_A, MNN42, MNN41, C2_04000C_A, C2_04090W_A, C2_04110W_A, C2_04120C_A, C2_04330C_A, TIF33, CIS303, C2_04410W_A, C2_04430W_A, C2_04440W_A, C2_04450W_A, C2_04670W_A, C2_04700C_A, C2_04820W_A, C2_04830W_A, C2_05080C_A,
C2_05220C_A, C2_05270W_A, C2_05290C_A, C2_05300C_A, C2_05420C_A, C2_05510C_A, C2_05600W_A, C2_05670C_A, C2_05750W_A, C2_05830C_A, C2_05840W_A, C2_05900W_A, C2_05960C_A, C2_05980C_A, C2_05990C_A, C2_06090W_A, C2_06120C_A, C2_06140C_A, C2_06200C_A, C2_06400C_A, C2_06410W_A, C2_06440C_A, C2_06480W_A, C2_06650C_A, C2_06660W_A,
C2_06780C_A, C2_06790W_A, C2_06800C_A, C2_06850W_A, C2_06890C_A, C2_06930C_A, C2_06980W_A, C2_06990W_A, C2_07020C_A, C2_07030C_A, ZTA1, C2_07240C_A, C2_07270W_A, C2_07360W_A, C2_07680W_A, C2_07700C_A, C2_07710W_A, C2_07790C_A, C2_07800W_A, C2_07840W_A, C2_07870C_A, C2_08150W_A, C2_08170W_A, C2_08180C_A, C2_08510W_A,
C2_08530C_A, C2_08660C_A, C2_08750W_A, C2_09050C_A, C2_09070C_A, C2_09110C_A, C2_09160W_A, C2_09330C_A, PPR11, C2_09480W_A, C2_09500W_A, C2_09510C_A, C2_09550C_A, C2_09570C_A, C2_09610W_A, C2_09660W_A, C2_09810C_A, C2_09830C_A, C2_09850C_A, C2_09880C_A, C2_09930W_A, C2_10000C_A, C2_10020C_A, C2_10070W_A, PPR7,
C2_10130W_A, ECS1, MET32, C2_10630W_A, C2_10730W_A, C2_10740C_A, C2_10800W_A, C2_10820C_A, C3_00010C_A, C3_00030C_A, C3_00300W_A, C3_00510W_A, C3_00640W_A, C3_00660W_A, C3_00890C_A, C3_00910W_A, C3_01060W_A, MNE1, C3_01130C_A, C3_01140W_A, C3_01310W_A, C3_01340W_A, C3_01430W_A, C3_01520C_A, C3_01560W_A,
C3_01790C_A, C3_01850W_A, C3_02010C_A, C3_02020W_A, C3_02040C_A, C3_02070C_A, C3_02270W_A, C3_02340W_A, C3_02350W_A, C3_02360C_A, C3_02570W_A, C3_02620C_A, C3_02630C_A, C3_02660W_A, C3_02750W_A, C3_02840W_A, C3_02850C_A, C3_02870C_A, WSS1, C3_03130C_A, DNF1, C3_03470W_A, C3_03530W_A, C3_03570C_A, C3_03690W_A,
C3_03740W_A, C3_03980C_A, C3_04100W_A, C3_04210W_A, C3_04350C_A, C3_04370C_A, C3_04440C_A, C3_04510W_A, C3_04540C_A, C3_04620C_A, C3_04630W_A, C3_04740C_A, C3_04790W_A, C3_04840C_A, C3_05060W_A, C3_05080W_A, C3_05140C_A, C3_05160C_A, C3_05380W_A, C3_05540C_A, C3_05640W_A, C3_05660C_A, C3_05750C_A, C3_05820W_A, C3_05840W_A,
C3_05900W_A, C3_05950W_A, C3_06050C_A, C3_06110C_A, C3_06150W_A, C3_06160C_A, C3_06240C_A, C3_06260C_A, C3_06420C_A, C3_06530W_A, C3_06730W_A, C3_06740W_A, C3_06760W_A, C3_06830C_A, C3_06950W_A, C3_06970W_A, C3_07070C_A, C3_07100C_A, C3_07170C_A, C3_07240W_A, C3_07290W_A, C3_07550C_A, C3_07570C_A, C3_07650C_A, RAD4,
C3_07760C_A, C4_00190W_A, C4_00290C_A, C4_00490W_A, C4_00640W_A, C4_00690C_A, C4_00800W_A, C4_00810C_A, C4_00820W_A, C4_00860C_A, C4_00880W_A, C4_01090C_A, C4_01120C_A, C4_01220C_A, C4_01310W_A, C4_01340W_A, C4_01420W_A, C4_01430C_A, C4_01470W_A, C4_01500W_A, C4_01560C_A, C4_01570C_A, C4_01590C_A, C4_01600C_A, C4_01610C_A,
C4_01620C_A, C4_01630C_A, C4_01640C_A, TAP42, C4_01730C_A, ATG11, C4_01930C_A, C4_02150C_A, C4_02170C_A, C4_02190C_A, C4_02200C_A, C4_02210W_A, C4_02260C_A, C4_02340W_A, C4_02460W_A, PRE7, C4_02650C_A, C4_02660W_A, C4_02700W_A, C4_02720C_A, C4_02740W_A, C4_02770C_A, C4_02820W_A, C4_02850W_A, C4_02930W_A,
C4_02960W_A, C4_03140C_A, C4_03150W_A, C4_03160C_A, C4_03230C_A, C4_03300C_A, C4_03310C_A, C4_03530W_A, C4_03730C_A, C4_03740W_A, C4_03760W_A, C4_03780C_A, C4_03830W_A, C4_04010W_A, C4_04180C_A, C4_04190C_A, C4_04200C_A, C4_04360W_A, SAK1, C4_04490C_A, C4_04520W_A, C4_04760C_A, C4_04810C_A, C4_04820C_A, C4_05010W_A,
HUB1, C4_05230C_A, C4_05250W_A, C4_05260W_A, C4_05360C_A, C4_05400C_A, C4_05790W_A, C4_05820W_A, C4_05830W_A, C4_05870C_A, C4_05980C_A, C4_06040W_A, C4_06150C_A, C4_06160W_A, C4_06180C_A, C4_06220C_A, C4_06360C_A, C4_06430C_A, CCJ1, C4_06620C_A, C4_06630C_A, C4_06670W_A, C4_06680C_A, C4_06790W_A, C4_06950W_A,
MNN46, C4_07000W_A, C4_07020C_A, C4_07040W_A, BRR2, C4_07130W_A, C4_07140W_A, C4_07150W_A, C4_07260W_A, C5_00160W_A, C5_00330C_A, C5_00350C_A, C5_00550C_A, DNF2, C5_00600C_A, C5_00850C_A, C5_00920W_A, C5_01030W_A, C5_01050C_A, C5_01110W_A, PPR4, C5_01150C_A, C5_01160C_A, C5_01430C_A, C5_01470C_A,
C5_01610W_A, C5_01710C_A, C5_01730W_A, C5_01990W_A, C5_02010C_A, C5_02130W_A, C5_02200W_A, C5_02280C_A, C5_02350C_A, C5_02410C_A, BUD32, C5_02590C_A, C5_02620C_A, C5_02740W_A, C5_02800C_A, C5_02990W_A, C5_03290C_A, C5_03300C_A, C5_03410C_A, C5_03450W_A, C5_03460C_A, C5_03520W_A, C5_03630C_A, C5_03650C_A, C5_03690W_A,
C5_03710C_A, C5_03730W_A, C5_03770C_A, C5_03810C_A, C5_03850W_A, C5_03930C_A, C5_04010C_A, C5_04030W_A, C5_04120C_A, C5_04140W_A, C5_04320C_A, C5_04380C_A, C5_04470C_A, C5_04530W_A, C5_04690C_A, C5_04840C_A, C5_04850W_A, C5_04910W_A, C5_04980W_A, C5_05000C_A, C5_05060C_A, C5_05180W_A, C5_05240C_A, C6_00220C_A, SME1,
C6_00550W_A, C6_00630W_A, C6_00690W_A, C6_00730W_A, C6_00920W_A, C6_00930C_A, AEP1, C6_01040C_A, C6_01330C_A, C6_01400W_A, C6_01520W_A, C6_01620W_A, GBU1, C6_01810W_A, C6_01890C_A, C6_01940W_A, C6_01960W_A, CMI1, C6_02110W_A, C6_02180W_A, C6_02210W_A, C6_02230W_A, C6_02290C_A, C6_02370C_A, C6_02380W_A,
C6_02390W_A, C6_02400W_A, C6_02410W_A, C6_02420W_A, C6_02660C_A, C6_02900C_A, C6_02950C_A, C6_03110C_A, C6_03210C_A, C6_03220W_A, C6_03240W_A, C6_03260W_A, C6_03320W_A, C6_03330C_A, C6_03430C_A, C6_03440W_A, C6_03540W_A, C6_03570W_A, C6_03600C_A, C6_03730C_A, C6_03800C_A, C6_04050W_A, C6_04060W_A, C6_04070C_A, C6_04180W_A,
C6_04190C_A, C6_04230W_A, C6_04320C_A, C6_04530C_A, C7_00210C_A, C7_00240W_A, C7_00330C_A, C7_00350C_A, C7_00430W_A, C7_00460W_A, C7_00630C_A, C7_00780W_A, C7_00850W_A, GDA100, C7_01010W_A, C7_01020C_A, C7_01030C_A, C7_01040C_A, C7_01050W_A, C7_01060W_A, C7_01170C_A, C7_01210C_A, C7_01260W_A, C7_01270C_A, C7_01280C_A,
C7_01350C_A, FMP28, QCE1, C7_01430C_A, C7_01440W_A, COE2, C7_01880C_A, C7_02000C_A, C7_02010C_A, C7_02120C_A, C7_02140W_A, C7_02160W_A, C7_02260W_A, C7_02280W_A, C7_02290W_A, C7_02310C_A, C7_02340C_A, C7_02350C_A, C7_02360W_A, C7_02420C_A, C7_02430C_A, C7_02560W_A, EPT1, DOA10, C7_02920W_A,
C7_02930C_A, C7_03140W_A, C7_03230C_A, C7_03270W_A, C7_03310W_A, C7_03400C_A, C7_03460W_A, C7_03590C_A, SDD3, C7_03680W_A, C7_03820C_A, C7_03850W_A, C7_03880C_A, C7_04060W_A, C7_04150W_A, C7_04160W_A, C7_04200C_A, CAG1, CAS4, CAT1, CAT8, CCC1, CCC2, CCH1, CDC13,
CDC39, CDC53, CDC54, CDL1, CEK1, CEK2, CFL11, CFL5, CHK1, CHO1, CHO2, CHR1, CHS2, CHS3, CHS4, CHS7, CHT4, CIP1, CLA4, CLG1, CNS1, CPA1, CPA2, CRD2, CR_00010C_A,
CR_00270C_A, CR_00290W_A, CR_00420W_A, CR_00430C_A, CR_00460C_A, CR_00470W_A, CR_00570W_A, CR_00650W_A, CR_00660W_A, CR_00670C_A, CR_00710C_A, CR_00720W_A, CR_00810W_A, CR_00870C_A, CR_01130W_A, CR_01340W_A, CR_01370C_A, CR_01380W_A, CR_01410C_A, CR_01530C_A, CR_01600C_A, CR_01630C_A, ACU1, PRP24, CR_01710W_A,
CR_01780W_A, CR_01790C_A, BIO3, CR_02030C_A, CR_02320W_A, CR_02340W_A, CR_02420W_A, CR_02550C_A, CR_02660C_A, CR_02700W_A, CR_02780W_A, CR_02880W_A, CR_02890C_A, ATG13, CR_02940C_A, CR_03110W_A, CR_03200C_A, VHT1, CR_03300C_A, CR_03360W_A, CR_03480W_A, CR_03510W_A, CR_03580C_A, CR_03660C_A, CR_03760W_A,
CR_03780C_A, CR_03840C_A, CR_03930C_A, CR_03940W_A, CR_03950W_A, CR_03980W_A, CR_04140W_A, CR_04150W_A, RON1, CR_04500C_A, CR_04610C_A, CR_04820W_A, CR_04870C_A, CR_04880W_A, CR_04940W_A, CIS305, CR_05140W_A, CIS304, CR_05200C_A, CR_05370W_A, CR_05550C_A, CR_05580C_A, CR_05800C_A, CR_06020W_A, CR_06030C_A,
CR_06100C_A, CR_06190C_A, CR_06200C_A, CR_06210C_A, CR_06220C_A, CR_06310W_A, CR_06450W_A, CR_06500C_A, CR_06510W_A, CR_06550C_A, YBH3, CR_06580W_A, CR_06620W_A, CR_06630W_A, CR_06680C_A, CR_06840W_A, ORC5, CR_06980W_A, CR_07030C_A, CR_07200W_A, CR_07220C_A, CR_07250C_A, CR_07260C_A, CR_07300W_A, CR_07310W_A,
CR_07320C_A, CR_07700W_A, CR_07740W_A, DBP6, CR_07780W_A, CR_07820W_A, CR_07910C_A, CR_07940W_A, CR_08000C_A, CR_08080W_A, CR_08140W_A, CR_08200C_A, CR_08270W_A, CR_08280W_A, CR_08310C_A, CR_08350W_A, CR_08470W_A, CR_08580C_A, CR_08720W_A, CR_08830W_A, CR_08900C_A, CR_08940W_A, CR_09040W_A, CR_09060W_A, CR_09100C_A,
CR_09110C_A, CR_09150W_A, CR_09390C_A, STU2, CR_09560C_A, CR_09570W_A, CR_09700W_A, CR_09740W_A, CR_09800C_A, CR_09940W_A, CR_10120C_A, CR_10170C_A, CR_10180W_A, CR_10290C_A, CR_10390W_A, CR_10440W_A, CR_10460W_A, CR_10470C_A, CR_10630W_A, CR_10640W_A, CR_10810C_A, CSI2, CSP1, CSR1, CTN1,
CTN3, CTR1, CWC22, CYC3, CYM1, CYT2, DAC1, DAL7, DAL8, DAO2, DBF4, DBP8, DDC1, DEM1, DIM1, DIP2, DNA2, DOT4, DPP3, DRS1, DUR32, DUR35, DUR4, ECE1, ECM15,
ECM17, ECM29, ECM42, EDC3, EFH1, ELA1, ELC1, ELP3, ENP1, ENP2, EST1, EXG2, FAA2, FAA2-1, FAA21, FAD3, FAR1, FAV2, FCY23, FDH1, FET33, FGR10, FGR12, FGR2, FGR28,
FGR39, FGR43, FGR46, FIG1, FMO1, FMP45, FRE3, FRE30, FRE7, FRP1, FRP5, FTH1, FUR4, FYV5, GAL1, GAL102, GAL7, GCS1, GDT1, GIG1, GIR2, GLG2, GLN3, GLX3, GNP3,
GOR1, GPT1, GPX1, GRE2, GRX1, GSL1, GST1, GST2, GST3, GTT13, GUT1, HAK1, HAM1, HAP41, HBR3, HCA4, HGT1, HGT10, HGT12, HGT14, HGT16, HGT19, HGT2, HGT4, HGT9,
HIS1, HIS3, HIS4, HIS5, HIS7, HMX1, HNM1, HNM4, HOL2, HOM2, HOM6, HPD1, HRQ2, HSP30, HSP70, HST6, HSX11, HUT1, HWP1, HXT5, ICL1, IFA21, IFA4, IFF6, IFF8,
IFH1, IFM1, ILV2, IME2, IMG2, IML1, IPK1, IRA2, ISU1, ISW2, ISY1, ITS1, ITS2, JEN1, JEN2, JIP5, KAR4, KAR9, KNS1, KRE1, KRE62, KRR1, KSP1, KTI11, KTI12,
KTR2, LAC1, LAS1, LDG3, LEA1, LEU3, LEU42, LEU5, LIG1, LIP2, LIP3, LIP4, LIP7, LIP9, LRG1, LYS1, LYS143, LYS2, LYS22, LYS5, LYS9, MAC1, MAK16, MAM33, MAS2,
MCD4, MCM3, MCM6, MDL2, MDN1, MDS3, MEA1, MEC1, MED1, MEF2, MET1, MET10, MET14, MET3, MFA1, MIS12, MKC1, MLH1, MLH3, MMS22, MNN13, MNN45, C5_01700W_A, MRP17, MRP20,
MRP7, MRPL3, MRPL37, MRPL6, MRR1, MRV8, MSS116, MST1, MSU1, MTG1, MTG2, MTLA2, MTM1, MTO1, MTR10, MUB1, MXR1, NAG4, NAM7, NAN1, NCE103, NCS2, NIP1, NIP7, NMD3,
NMD5, NOC4, NOG2, NOP14, NOP15, NOP4, NOP8, NPL4, OAC1, OGG1, OP4, OPY2, OYE22, OYE32, PAM18, PBR1, PDC2, PEA2, PEL1, PET127, PEX11, PEX17, PEX3, PGA1, PGA13,
PGA15, PGA17, PGA19, PGA27, PGA28, PGA31, PGA39, PGA41, PGA42, PGA44, PGA46, PGA57, PHO89, PIF1, PIM1, PIR32, POL5, POP3, POP4, PPT1, PRA1, PRC2, PRE8, PRE9, PRO2,
PRP22, PRP39, PRP45, PRP5, PRP8, PRS, PRT1, PRY1, PUF3, PUS7, PWP2, PYC2, PZF1, RAD3, RAD7, RAT1, RBR1, RBR2, RCL1, RDH54, RDN25, RDN5, RDN58, REI1, RER2,
REV3, RFX2, RHO2, RIA1, RIM2, RIM21, RIT1, RIX7, RKI1, RLI1, RMP1, RMS1, RNR3, RNY11, ROA1, RPA12, RPA190, RPB8, RPC19, RPC53, RPF1, RPN1, RPN5, RPO41, RPP1,
RPR1, RPR2, RRN11, RRN3, RRP15, RRP42, RRP6, RRP8, RRP9, RSM22, RTA3, RTA4, RTT101, SAC7, SAP10, SAP4, SAP6, SAS10, SCR1, SCW4, SDA1, SEC18, SEN1, SEN2, SET2,
SET6, SFC1, SGD1, SGE1, SIR2, SKN1, SLD5, SLF1, SLN1, SMC1, SMC5, SMC6, SMD2, SMM1, SNM1, SNR52, SNR6, SNU114, SNZ1, SOD3, SPB1, SPB4, SPE2, SPO1, SPR28,
SPR3, SRR1, SSN8, SST2, SSU1, STE13, STE18, STE2, STE23, STE3, STN1, SUA72, SUI1, SUL2, SUV3, TAC1, TAR1, TAZ1, TBF1, TEL1, TES1, THG1, THI4, TIF5, TIM10,
TIM12, TIM9, TNA1, TOK1, TOM1, TOM22, TPO2, TRA1, TRK1, TRM1, TRM2, TRP3, TRP5, TRX2, TRY4, TRY6, TSC2, TSR1, TTR1, UBP1, UGA1, UGA4, UME6, URE2, UTP13,
UTP15, UTP18, UTP20, UTP21, UTP22, UTP4, UTP5, UTP8, UTP9, VAS1, VID27, VPS13, VPS41, VPS8, VRG4, WOR3, XUT1, YBP1, YHB4, YHB5, YHM1, YMC2, YTA6, ZCF1, ZCF17,
ZCF2, ZCF22, ZCF25, ZCF26, ZCF30, ZCF39, ZCF5, ZCF6, ZNC1, ZRT101, tA(AGC)1, tA(AGC)3, tA(AGC)4, tA(AGC)5, tA(AGC)7, tA(UGC)1, tA(UGC)2, tC(GCA)1, tC(GCA)2, tE(UUC)1, tE(UUC)5, tF(GAA)2, tF(GAA)3, tF(GAA)4, tF(GAA)5,
tG(CCC)1, tG(GCC)1, tG(GCC)2, tG(GCC)3, tG(GCC)4, tG(GCC)6, tG(UCC)1, tG(UCC)2, tH(GUG)1, tH(GUG)3, tI(AAU)1, tI(AAU)2, tI(AAU)3, tI(AAU)4, tI(AAU)5, tI(UAU)1, tK(CUU)1, tK(CUU)2, tK(UUU)1, tK(UUU)2, tK(UUU)3, tK(UUU)5, tL(AAG)1, tL(AAG)2, tL(CAA)1,
tL(CAA)2, tL(CAA)3, tL(UAA)2, tL(UAA)3, tL(UAA)4, tL(UAA)5, tM(CAU)2, tM(CAU)3, tN(GUU)1, tN(GUU)2, tN(GUU)3, tN(GUU)4, tP(AGG)1, tP(UGG)1, tP(UGG)2, tP(UGG)3, tP(UGG)4, tP(UGG)5, tQ(UUG)1, tQ(UUG)3, tQ(UUG)4, tQ(UUG)5, tR(ACG)1, tR(ACG)2, tR(CCG)1,
tR(UCU)1, tR(UCU)2, tS(AGA)1, tS(AGA)2, tS(AGA)3, tS(AGA)4, tS(CAG)1, tS(CGA)1, tS(GCU)2, tS(UGA)1, tS(UGA)2, tS(UGA)3, tT(AGU)1, tT(UGU)1, tT(UGU)2, tV(AAC)3, tV(AAC)4, tV(AAC)5, tV(AAC)6, tV(UAC)1, tW(CCA)1, tW(CCA)2, tY(GUA)1, tY(GUA)2, tY(GUA)3,
tY(GUA)4

Microarray analysis - WT vs TF Under-expression (indirect evidence; PMID 29590106). Strain SN95. Condition: Overnight cultures of the tetO-HSF1/hsf1Δ strain were grown in YPD and sequentially subcultured under ±20 μg/mL doxycycline (DOX) to progressively deplete HSF1, culminating in inoculation at OD₆₀₀ = 0.05 and growth to mid-log phase, at which point DOX-treated cells exhibited robust filamentation. Transcription factor gene deletion. Genes negatively regulated (665):
AAT21, ABD1, ABG1, ABP1, ACO2, ADP1, AGP2, AHP2, ALD5, ALD6, ALG1, ALG5, ALS1, ALS3, AOX1, APN2, ARA1, ARG4, ARG8, ARG81, ARO8, ARO9, ASR2, ASR3, ATG1,
ATP7, AUT7, BAS1, BAT21, BAT22, BET4, BMT4, BMT5, BUD2, BUD21, BUD23, BUL4, C1_00020C_A, C1_00270W_A, C1_00310W_A, C1_00570C_A, C1_01040W_A, C1_01160C_A, C1_01210W_A, C1_01340C_A, C1_01610C_A, C1_01620C_A, C1_01930W_A, C1_02270C_A, C1_02390W_A,
PMP5, C1_02940C_A, C1_02970W_A, C1_03280W_A, C1_03330C_A, C1_03750W_A, C1_03990W_A, C1_04460C_A, C1_04470C_A, REC8, C1_05330C_A, C1_05400C_A, C1_05650W_A, C1_05980W_A, C1_05990C_A, C1_06200W_A, C1_06250W_A, C1_06470W_A, C1_06600W_A, C1_06910C_A, C1_07050C_A, C1_07220W_A, C1_07630W_A, C1_07650W_A, C1_07950C_A,
C1_08040W_A, PRP11, C1_08690W_A, C1_09220W_A, C1_09310C_A, C1_09340C_A, C1_09930W_A, C1_10080W_A, C1_10120C_A, C1_10240C_A, C1_10730W_A, C1_10950C_A, C1_11000C_A, C1_11010C_A, C1_11150W_A, C1_11200W_A, C1_11510C_A, C1_11530C_A, YSF3, C1_11890W_A, C1_12470W_A, C1_12610W_A, C1_12700W_A, RIB7, C1_13250W_A,
C1_13490C_A, C1_13770C_A, C1_14060W_A, C1_14080W_A, C1_14090W_A, C1_14170W_A, RPN11, C1_14530W_A, C2_00180C_A, C2_00350W_A, C2_00390C_A, C2_00560W_A, C2_00620C_A, C2_00920W_A, C2_00940W_A, C2_01260W_A, RPN9, C2_01450C_A, C2_01630W_A, C2_01820C_A, C2_02150C_A, C2_02410W_A, C2_02530W_A, C2_02580W_A, ECS3,
C2_02820C_A, BNA31, C2_03020C_A, C2_03110W_A, C2_03140C_A, C2_03150C_A, C2_03910C_A, C2_04120C_A, C2_04160W_A, C2_04400W_A, C2_04410W_A, C2_04830W_A, C2_05040C_A, C2_05290C_A, C2_05830C_A, C2_05980C_A, C2_06270W_A, C2_06790W_A, C2_07040W_A, C2_07430C_A, C2_07650C_A, C2_07760W_A, C2_07790C_A, C2_08540C_A, C2_08840W_A,
C2_09030W_A, C2_09040W_A, C2_09570C_A, C2_09630C_A, C2_09650W_A, C2_09930W_A, ECS1, C2_10170C_A, C2_10330C_A, C2_10630W_A, C2_10670W_A, C2_10820C_A, C3_00030C_A, C3_00120W_A, C3_00310C_A, EIS1, C3_01130C_A, C3_01170W_A, C3_01280W_A, C3_01510W_A, C3_01520C_A, C3_01660W_A, C3_01940C_A, C3_02070C_A, C3_02140C_A,
C3_02210C_A, C3_02360C_A, C3_02390W_A, C3_02620C_A, C3_02630C_A, C3_02990C_A, C3_03130C_A, C3_03210W_A, C3_03310C_A, C3_03340C_A, C3_03370C_A, C3_03570C_A, C3_03680W_A, C3_03760W_A, C3_04210W_A, C3_04630W_A, C3_04740C_A, C3_04800C_A, NUS1, C3_05380W_A, C3_05790C_A, C3_06530W_A, C3_06690C_A, C3_06710W_A, C3_06730W_A,
C3_07120W_A, C3_07460W_A, C3_07740W_A, C3_07820W_A, C4_00190W_A, C4_00490W_A, C4_01120C_A, C4_01230C_A, C4_01290W_A, C4_01500W_A, C4_01560C_A, ATG11, C4_01910W_A, C4_02240C_A, C4_02260C_A, C4_02330C_A, C4_02620C_A, C4_02720C_A, C4_03080W_A, C4_03230C_A, C4_03560W_A, C4_03730C_A, C4_04090C_A, C4_04180C_A, C4_04190C_A,
C4_04270W_A, C4_04520W_A, C4_05830W_A, C4_05870C_A, C4_06170C_A, C4_06710W_A, SEM1, MNN46, C4_07010C_A, C5_01040W_A, C5_01050C_A, C5_01090C_A, C5_01420W_A, C5_01490C_A, C5_01590W_A, C5_02060W_A, C5_02110W_A, PRE4, C5_02560C_A, C5_03260C_A, C5_03470C_A, C5_03920C_A, C5_03980W_A, C5_04030W_A, C5_04320C_A,
C5_04420W_A, C5_04870W_A, C5_04890C_A, C5_05350W_A, C6_00210W_A, C6_00690W_A, C6_00900C_A, C6_00930C_A, C6_01520W_A, C6_01870C_A, C6_01920C_A, CMI1, C6_02180W_A, C6_02210W_A, C6_02420W_A, C6_02640C_A, C6_02660C_A, C6_03070C_A, C6_03240W_A, C6_03260W_A, C6_03310W_A, C6_03320W_A, C6_03390W_A, C6_03430C_A, C6_03780C_A,
C6_04230W_A, C6_04420W_A, C7_00060C_A, C7_00130W_A, C7_00150W_A, C7_00260C_A, C7_00330C_A, C7_00430W_A, C7_00780W_A, C7_01010W_A, COE2, C7_01700W_A, C7_01880C_A, C7_01930C_A, C7_01940C_A, C7_02000C_A, C7_02420C_A, C7_02430C_A, DOA10, C7_03140W_A, C7_03230C_A, C7_03470W_A, C7_03500W_A, C7_04260W_A, SYF2,
CAG1, CAN2, CAT1, CCC1, CCH1, CCP1, CCS1, CCT5, CDC11, CDC34, CDC42, CDC48, CEK1, CFL2, CHK1, CHO1, CHR1, CHS2, CHS4, CHS7, CHT4, CIP1, CLA4, CLB2, CLN3,
CPA1, CPR3, CPY1, CR_00090C_A, CR_00270C_A, CR_00280C_A, CR_00290W_A, CR_00420W_A, CR_00720W_A, CR_00810W_A, CAB3, CR_00990W_A, ACU1, CR_01770C_A, CR_01790C_A, CR_02300C_A, CR_02390W_A, CR_02430C_A, CR_02700W_A, CR_02880W_A, CR_02930W_A, CR_02970C_A, CR_03000C_A, CR_03230W_A, CR_03320C_A,
CR_03930C_A, CR_03940W_A, SEC63, CR_04140W_A, CR_04170W_A, CR_04600W_A, CR_04820W_A, CR_04880W_A, SAP155, CR_05150W_A, CR_05200C_A, CR_05480W_A, CR_05580C_A, CR_05640C_A, CR_05680C_A, CR_05800C_A, CR_05960W_A, CR_06070W_A, CR_06500C_A, ICE2, CR_06790C_A, CR_06980W_A, CR_07080W_A, CR_07570W_A, CR_07920W_A,
CR_08000C_A, CR_08050C_A, CR_08110W_A, CR_08200C_A, CR_08670C_A, CR_08720W_A, CR_09010C_A, CR_09100C_A, CR_09390C_A, CR_09570W_A, CR_09700W_A, GNP2, CR_10310W_A, CR_10380C_A, CSH1, CSH3, CSP1, CTA2, CTA24, CTR1, CYP5, DAG7, DAL4, DAP1, DBF4,
DCP2, DDR48, DFI1, DIM1, DJP1, DOG1, DPB2, DPM1, DPM3, DUR3, EBP1, EBP7, ECE1, ECM15, ECM18, ECM22, ECM42, ELC1, ELP3, EMP24, ENA2, ENP2, ERG5, ERP5, EXG2,
FBP1, FDH3, FGR14, FGR16, FMP27, FOX2, GCF1, GCN4, GCV2, GDI1, GFA1, GLO2, GLT1, GND1, GST1, GST2, GST3, GUT1, GYP5, GYP7, HAM1, HAP31, HCR1, HGT1, HGT18,
HHT2, HOM2, HRQ2, HSP12, HTA3, HUT1, ICL1, IDI1, IFA14, IFD6, IFF6, IFI3, IFK2, IFU5, IHD2, IMP4, INN1, KIP1, KIS2, KTI11, LAP41, LDG3, LEU42, LIP2, LIP8,
LPD1, LPG20, LPT1, LTV1, LYS21, LYS22, MAC1, MAK16, MBP1, MCA1, MCD1, MCI4, MCR1, MED19, MEP2, MET1, MET10, MET14, MET15, MET3, MET4, MLH3, MLS1, MOH1, MSS11,
MTG1, MTLA2, MTR10, MTS1, MUM2, MVB12, NAG1, NCE4, NCR1, NCS2, NEP1, NIT3, NOG2, NPL4, NPL6, OCH1, OPT1, OPY2, OYE2, OYE22, OYE23, OYE32, PAM18, PCL5, PDI1,
PEL1, PEX11, PFY1, PGA1, PGA15, PGA34, PGA7, PHO89, PHR1, PHR3, PIF1, PIM1, PLC1, PNG2, POL3, POL5, POL93, POM152, POP3, POX1-3, PPE1, PR26, PRB1, PRE1, PRE2,
PRE5, PRE6, PRN1, PRN4, PRO1, PRO2, PRO3, PRP13, PSF3, PTP3, PUP2, PXP2, RAC1, RBP1, RBR1, RBR2, RBT1, RCH1, REI1, REV3, RFG1, RFX2, RHD2, RMS1, RNA1,
ROT1, RPL38, RPN10, RPN6, RPN7, RPS20, RPS27A, RPT4, RPT5, RPT6, RRN11, RRN3, RRP15, RSM22, RTA4, RVS161, SAM2, SCP1, SDA1, SEC62, SEF1, SEN1, SFC1, SHP1, SIM1,
SKN1, SMT3, SNF2, SNG4, SNX4, SOD2, SOD3, SOD4, SOH1, SPB4, SPC98, SPE1, SPE2, SPR28, SSN8, SSP96, STB5, STE18, STE23, SUA71, SUI2, SYS1, TAF145, TAL1, TEF2,
TFA1, TFG1, THI4, THI6, TIM10, TLO1, TLO34, TLO4, TLO8, TOK1, TPM2, TRP5, TRP99, TSA1, TSA1B, TSR1, TTR1, TUB1, UBA1, UBC15, UBI4, UBP6, URA6, UTP13, UTP15,
VID27, VPS20, VPS21, VPS8, YHB4, YKU80, YNK1, YOR1, YPT1, YPT31, YPT52, YTA6, ZCF35, ZCF38, ZWF1

Microarray analysis - WT vs TF Under-expression (indirect evidence; PMID 29590106). Strain SN95. Condition: Overnight cultures of the tetO-HSF1/hsf1Δ strain were grown in YPD and sequentially subcultured under ±20 μg/mL doxycycline (DOX) to progressively deplete HSF1, culminating in inoculation at OD₆₀₀ = 0.05 and growth to mid-log phase, at which point DOX-treated cells exhibited robust filamentation. Transcription factor gene deletion. Genes positively regulated (643):
ABC1, ACC1, ACT1, ADAEC, ADE17, ADE5,7, ADE6, ADH1, ADH2, ADK1, AFT2, ALG6, ALO1, ALS4, AMN1, AQY1, ARH2, ARL3, ARO10, ARP4, ARP8, ASC1, ASE1, ASG1, ASH1,
ATO2, ATP20, BEM3, BIG1, BLM3, BMT1, BNA4, BNI1, BUB3, C1_00160C_A, C1_00330C_A, C1_00530C_A, GEM1, C1_01090C_A, GAC1, C1_01190C_A, C1_01250W_A, C1_01360C_A, C1_01580W_A, C1_02210W_A, C1_02410C_A, MNN44, C1_02800W_A, C1_02900C_A, C1_03120W_A,
C1_03360W_A, C1_03370W_A, C1_03410W_A, C1_03790C_A, IFD1, C1_04180W_A, C1_04620W_A, C1_04910C_A, C1_05160C_A, C1_05320C_A, C1_05360C_A, C1_05390C_A, C1_05540C_A, C1_05630C_A, C1_05720W_A, C1_06120C_A, C1_06350W_A, C1_06500W_A, NAA20, C1_06970C_A, C1_07160C_A, C1_07340W_A, C1_07390W_A, C1_08140W_A, C1_08240C_A,
C1_08440C_A, C1_08470W_A, C1_08830C_A, C1_09070W_A, C1_09210C_A, C1_09520C_A, C1_09780C_A, C1_10360C_A, C1_10410W_A, C1_10500W_A, C1_10820C_A, C1_11080W_A, C1_11250W_A, C1_11290W_A, C1_11850W_A, CWP419, C1_12060C_A, POM1, C1_12140W_A, C1_12740W_A, CGA1, C1_13370W_A, ATG12, C1_14020W_A, C1_14190C_A,
C1_14200W_A, C1_14350W_A, C1_14630C_A, C2_00760C_A, RSC4, C2_01870C_A, C2_02050C_A, C2_02390W_A, C2_02540W_A, SDH8, C2_02930C_A, C2_03260W_A, C2_03760C_A, C2_03900C_A, RIM111, C2_04320W_A, C2_04340C_A, CWR1, C2_04670W_A, C2_04850C_A, C2_05160C_A, C2_05400W_A, C2_05640W_A, C2_05820W_A, C2_06280C_A,
C2_06490W_A, C2_06520C_A, C2_06740W_A, C2_06750C_A, C2_06760C_A, C2_07030C_A, ZTA1, C2_07190C_A, C2_07240C_A, C2_07270W_A, C2_07390C_A, C2_07640W_A, C2_08100W_A, C2_08170W_A, C2_08200W_A, C2_08830W_A, FPK1, COE1, C2_09820W_A, C2_10600W_A, C3_00680C_A, C3_00730W_A, C3_00790W_A, C3_01180C_A, C3_01720C_A,
C3_01780C_A, C3_02040C_A, C3_02180C_A, C3_03190C_A, C3_03670W_A, QCR6, SNU13, C3_04420W_A, C3_04690C_A, C3_04810C_A, C3_05290C_A, C3_05400C_A, C3_05450C_A, C3_05550C_A, C3_05900W_A, C3_06140W_A, C3_06550C_A, C3_06670C_A, C3_06700C_A, TAF12, IML3, C3_07140C_A, EVP1, C3_07630C_A, C3_07770C_A,
C3_07880C_A, C3_07920W_A, C4_00590C_A, C4_00700C_A, C4_00950C_A, C4_01800W_A, C4_01950W_A, C4_02400C_A, C4_02570C_A, C4_02740W_A, MGM1, C4_03160C_A, C4_03190W_A, AIF1, C4_03500C_A, C4_03600C_A, C4_03720C_A, C4_04120C_A, C4_04620C_A, C4_05260W_A, C4_05350W_A, C4_05390W_A, C4_06660W_A, C4_06740C_A, C4_06850C_A,
C4_06950W_A, C4_07020C_A, C4_07130W_A, C5_00390C_A, C5_00400C_A, UBC13, C5_00820W_A, C5_01260W_A, C5_01540W_A, C5_02400W_A, C5_02500C_A, C5_02510C_A, C5_02640W_A, C5_02830W_A, C5_03100C_A, C5_03510C_A, C5_03550W_A, C5_03670C_A, C5_03770C_A, C5_04120C_A, C5_04620C_A, C5_04720C_A, C5_04940W_A, C5_05020C_A, C5_05200C_A,
C6_00170C_A, C6_00290W_A, C6_00390W_A, C6_00660C_A, C6_00920W_A, C6_01040C_A, C6_01080C_A, C6_01550C_A, C6_01780C_A, C6_02200C_A, C6_02330W_A, C6_02370C_A, C6_02580W_A, C6_02790C_A, C6_03290W_A, C6_03370W_A, C6_03550C_A, C6_03800C_A, C6_03910C_A, C6_04060W_A, C6_04070C_A, C6_04140C_A, C6_04280W_A, C6_04320C_A, C6_04440C_A,
C6_04480C_A, C7_00190W_A, C7_00230W_A, C7_00380W_A, C7_00420C_A, CTR9, C7_00910C_A, C7_00920C_A, C7_01030C_A, C7_01060W_A, MSC3, QCE1, C7_01490W_A, C7_01510W_A, C7_01600W_A, C7_01610W_A, NSL1, C7_02120C_A, C7_02170C_A, C7_02220C_A, LSM4, C7_02600C_A, C7_02610C_A, C7_02850W_A, C7_03410C_A,
C7_03580C_A, C7_03830C_A, CAN3, CAP4, CAS4, CBF1, CBP1, CCR4, CCT6, CDC10, CDC19, CDC45, CDC5, CGR1, CHT2, CHT3, CIT1, CMK1, COQ4, COX15, COX4, COX6, CPH1, CPH2, CPR6,
CRN1, CRP1, CR_00010C_A, CR_00350W_A, CR_01320C_A, CR_02510W_A, CR_02800C_A, CR_02960W_A, CR_03120W_A, VHT1, CR_04020C_A, CR_04150W_A, CR_04300W_A, CR_04370W_A, CR_04750W_A, CR_05160C_A, CIS304, CR_05210W_A, MDM36, CR_05760C_A, CR_05900W_A, CR_06060W_A, CR_06100C_A, CR_06140W_A, CR_06290C_A,
HRD1, CR_06650C_A, CR_06780W_A, CR_07120C_A, DBP6, CR_07830C_A, CR_07850W_A, CR_08190W_A, CR_08260C_A, CR_08480C_A, CR_08710W_A, CR_09930W_A, CR_10200W_A, CR_10410C_A, CSE4, CSP37, CTA4, CTA8, CTA9, CTF8, CUP9, CWC22, CWH8, CWT1, CYK3,
DAD3, DAK2, DAL7, DEF1, DES1, DHH1, DIP5, DRG1, DUR7, EAF6, ECM21, ECM331, EHT1, ELA1, ENG1, ERF1, ERG2, ERG251, ERG3, ERG6, ERG9, EXO84, FAB1, FAD2, FCA1,
FGR15, FGR29, FGR41, FGR51, FKH2, FLU1, FMA1, FRE10, FTR1, FTR2, FUS1, GAL10, GAL4, GDH2, GIS2, GLK1, GLK4, GLY1, GNP1, GPD1, GPM2, GPR1, GPX2, GPX3, GRE2,
GUT2, GYP8, HAK1, HAP3, HDA1, HEM13, HEM14, HGT7, HGT8, HHO1, HIP1, HIS1, HIS7, HMO1, HMS1, HOF1, HOM6, HRT2, HSP78, HSP90, HTB1, HXK1, HXK2, HXT5, HYM1,
IFE2, ILV5, IQG1, IRO1, KRE30, LAB5, LEU5, LIP10, LTE1, LYS14, MAF1, MAK21, MAM33, MDG1, MDN1, MEC1, MET18, MET28, MET6, MFG1, MIG1, MIS11, MLP1, MNN22, MOB1,
MRP7, MRP8, MRPL10, MRR1, MSB1, MSM1, MSN4, MTW1, MYO1, MYO5, NAT4, NDE1, NHP6A, NIP1, NPL3, NRG1, NRM1, NTH1, NUP, NUP82, OFD1, OPI1, OXR1, PAN6, PBR1,
PCK1, PCL7, PDC11, PDX3, PEX1, PEX17, PEX22, PEX3, PEX5, PFK2, PGA22, PGA32, PGA38, PGA53, PGA58, PGI1, PGK1, PHO113, PHO15, PHO4, PHO84, PHO85, PHO87, PRA1, PRE9,
PTC4, PTC5, PTC8, PTR22, PUT2, PWP1, QDR1, RAM2, RAP1, RAT1, RBE1, RGD3, RGT1, RHR2, RIB1, RIB3, RIC1, RIM9, RPA190, RPB11, RPD31, RPF1, RPL13, RPL18, RPL20B,
RPL21A, RPL24A, RPL25, RPL28, RPL30, RPL35, RPL37B, RPL40B, RPL43A, RPL9B, RPM2, RPN1, RPN5, RPP1A, RPP2A, RPS13, RPS21, RPS21B, RPS22A, RPS25B, RPS7A, RPS9B, RSN1, RSR1, RTF1,
RTG1, RVS162, RXT3, SAS10, SAS3, SCO1, SCS7, SCT1, SCW11, SDS24, SEC2, SEP7, SER2, SET1, SET3, SFI1, SFP1, SHA3, SHM2, SMC1, SMC6, SMF3, SMI1, SNF1, SNM1,
SPC2, SPE3, SPT14, SPT23, SPT6, SRT1, SSC1, SSH1, SSK1, SSN3, SSR1, SSY5, STF2, STP1, STP4, SUC1, SUR2, SUT1, SWE1, TAF14, TAZ1, TCC1, TEA1, TES1, TIF11,
